# pilus assembly protein CpaC
KEGG ortholog K02280
Symbol: cpaC, rcpA

## Pathways
  Two-component system (map02020)

## Functional classification
  KEGG Orthology (KO) > Brite Hierarchies > Protein families: signaling and cellular processes > Secretion system
  KEGG Orthology (KO) > Brite Hierarchies > Protein families: signaling and cellular processes > Bacterial motility proteins
  Secretion system > Type II secretion system > Tight adherence (Tad) export apparatus
  Bacterial motility proteins > Pilus system > Pilus assembly proteins

## Genes in model organisms
  Pseudomonas aeruginosa PAO1: rcpA

## Cross-references
  COG: COG4964
  TC: 3.A.7.18 9.A.47.1

## References
  Skerker JM and Shapiro L. Identification and cell cycle control of a novel pilus system in Caulobacter crescentus. EMBO J 19:3223-34 (2000) doi:10.1093/emboj/19.13.3223
